forkhead box protein C
KEGG ortholog K09396
Symbol: FOXC

Diseases:
  Axenfeld-Rieger syndrome (H00620)
  Anterior segment dysgenesis (H01159)
  Lymphedema-distichiasis syndrome (H02167)

Functional classification:
  KEGG Orthology (KO) > Brite Hierarchies > Protein families: genetic information processing > Transcription factors
  Transcription factors > Eukaryotic type > Helix-turn-helix > Fork head/winged helix developmental regulators

Genes in model organisms:
  Homo sapiens (human): FOXC1, FOXC2
  Mus musculus (house mouse): Foxc2, Foxc1
  Drosophila melanogaster (fruit fly): croc
  Rattus norvegicus (rat): Foxc2, Foxc1
  Danio rerio (zebrafish): foxc1a, foxc1b

References:
  Berry FB et al. FOXC1 is required for cell viability and resistance to oxidative stress in the eye through the transcriptional regulation of FOXO1A. Hum Mol Genet 17:490-505 (2008) doi:10.1093/hmg/ddm326
  Miura N et al. Isolation of the mouse (MFH-1) and human (FKHL 14) mesenchyme fork head-1 genes reveals conservation of their gene and protein structures. Genomics 41:489-92 (1997) PMID:9169153
